CDH1: pathway-derived functional interactions
Reactome functional interaction network. Organism: Homo sapiens.

CDH1 acts on [activation, same complex] VCL.
CDH1 acts on [activation, shared input] RHOA.
CDH1 acts on [activation] ACTN1, AJUBA, CTTN, DLG1, EFNA1, ENAH, EPHA2, EXOC3, EXOC4, FMN1, KIFC3, MGAT3, MYO6, PIK3CA, PIK3R1, PIP5K1A, PLEKHA7, SKIL, SMAD4, STX4, TJP1, VASP, ZYX.
CDH1 acts on [catalysis, same complex, shared input] RPS27A, UBA52, UBB, UBC.
CDH1 acts on and is acted on by [activation, catalysis] SRC.
CDH1 acts on and is acted on by [activation] PIP5K1C.
CDH1 inhibits (-) [inhibition, shared input] IGF1R.
CDH1 inhibits (-) [inhibition] HGF, IGF1.
CDH1 inhibits (-) and is acted on by [activation, inhibition, shared input] MET.
CDH1 inhibits (-) and is acted on by [activation, inhibition] EGF.
CDH1 is acted on by [activation, catalysis] ADAM10, CASP3, MMP3, MMP7.
CDH1 is acted on by [activation, inhibition] EGFR.
CDH1 is acted on by [activation, same complex, shared input] CBLL1, CTNND1.
CDH1 is acted on by [activation, same reaction] AFDN, NECTIN2.
CDH1 is acted on by [activation] AP1M1, DNM2, FYN, GDNF, GFRA1, GNA12, GNA13, HGS, MEP1B, NECTIN1, RAB5A, RAB7A, RAP1A, RAP1B, RET, SNX1.
CDH1 is acted on by [catalysis, same complex, shared input] CTNNB1.
CDH1 is acted on by [catalysis] ADAM15, ADAM17, APH1B, CAPN1, CAPNS1, KLK7, MMP1, MMP13, MMP14, MMP15, MMP16, MMP19, MMP2, MMP20, MMP21, MMP23B, MMP24, MMP25, MMP27, MMP8, MMP9, NCSTN, PLG, PSEN1, PSEN2, PSENEN.
CDH1 is acted on by [expression control] HOXD9, WT1.
CDH1 is functionally linked, without direction, to [activation, inhibition] RAC1.
CDH1 is functionally linked, without direction, to [same complex, shared input] ACTA1, ACTA2, ACTB, ACTBL2, ACTC1, ACTG1, ACTG2, CTNNA1, CTNNA2, ITGAE, ITGB7, JUP, KLRG1, LIMA1, MEN1.
CDH1 is functionally linked, without direction, to [same complex] ACTR2, CTNNA3, CTNNAL1, F2RL2, NUMB, PARD6A, PRKCI, PRKCZ.
CDH1 is functionally linked, without direction, to [shared input] CDH10, CDH11, CDH12, CDH13, CDH15, CDH16, CDH17, CDH18, CDH19, CDH20, CDH22, CDH23, CDH24, CDH3, CDH4, CDH5, CDH6, CDH7, CDH8, CDH9, CDHR1, CDHR2, CELSR1, CELSR2, CELSR3, DCHS1, FAT1, FAT2, IGF2, PCDH1, PCDH10, PCDH11X, PCDH11Y, PCDH12, PCDH15, PCDH20, PCDH7, PCDH8, PCDH9, PCDHA1, PCDHA10, PCDHA11, PCDHA12, PCDHA13, PCDHA2, PCDHA3, PCDHA4, PCDHA5, PCDHA6, PCDHA7, PCDHA8, PCDHA9, PCDHAC1, PCDHAC2, PCDHB1, PCDHB10, PCDHB11, PCDHB12, PCDHB13, PCDHB14, PCDHB15, PCDHB16, PCDHB2, PCDHB3, PCDHB4, PCDHB5, PCDHB6, PCDHB7, PCDHB8, PCDHGA1, PCDHGA10, PCDHGA11, PCDHGA12, PCDHGA2, PCDHGA3, PCDHGA5, PCDHGA6, PCDHGA7, PCDHGA8, PCDHGB1, PCDHGB2, PCDHGB4, PCDHGB6, PCDHGB7, PCDHGC3, PCDHGC4, PCDHGC5.
CDH1 is inhibited by (-) [inhibition, same complex, shared input] IQGAP1, ZBTB33.
CDH1 is inhibited by (-) [inhibition] CDC42, IQGAP2, IQGAP3.